MNXR186716: reaction in the MetaNetX namespace

Reaction: 7-hydroxy-bacteriochlorophyllide-d + 5'-deoxyadenosine + H(+) + L-methionine = Bacteriochlorophyllide-d + S-adenosyl-L-methionine + H2O
Mass and charge balanced.

The same reaction in each source database:
- ModelSEED rxn46157: H2O + S-Adenosyl-L-methionine + Bacteriochlorophyllide-d = L-Methionine + H+ + 5'-Deoxyadenosine + 7-hydroxy-bacteriochlorophyllide-d
